Ferrioxamine receptor FoxA Ferrioxamine receptor FoxA (foxA, PA2466); also called optS; foxA

Organism: Pseudomonas aeruginosa PAO1
Location: Outer Membrane
General function: transport, siderophore transport, cell surface receptor signaling pathway
Specific function: siderophore uptake transmembrane transporter activity, receptor activity, transporter activity, iron ion binding, siderophore transmembrane transporter activity, siderophore uptake transmembrane transporter activity, signaling receptor activity

Gene Ontology
Component: outer membrane; membrane
Function: siderophore uptake transmembrane transporter activity; receptor activity; transporter activity; iron ion binding; siderophore transmembrane transporter activity; siderophore uptake transmembrane transporter activity; signaling receptor activity
Process: transport; siderophore transport; cell surface receptor signaling pathway